2,4-Dichloroaniline
KEGG compound C14419
Also called: 2,4-DCA

## Properties
Formula: C6H5Cl2N
Exact mass: 160.9799
Mol weight: 162.01

## Reactions
2,4-Dichloroaniline + 2 H+ <=> 4-Chloroaniline + Hydrochloric acid (R07794, EC 1.97.1.-)

## Pathways
Chlorocyclohexane and chlorobenzene degradation (map00361)
Microbial metabolism in diverse environments (map01120)

## Cross-references
CAS: 554-00-7
PubChem: 17395419
NIKKAJI: J1.616K
